Reaction: 3 H(+) + geranylgeranyl bacteriopheophytin + 3 NADPH = 3 NADP(+) + bacteriopheophytin a
Mass and charge balanced.

The same reaction in each source database:
- MetaCyc: bacteriopheophytin a + 3 NADP+ <= geranylgeranyl bacteriopheophytin + 3 NADPH + 3 H+

Names: geranylgeranyl-bacteriochlorophyllide a reductase
EC numbers: 1.3.1.111 (geranylgeranyl-bacteriochlorophyllide a reductase)
Source identifiers: MetaCyc RXN-17427
MetaNetX MNXR140674
